An enzyme

## Reaction
a flavonoid + [reduced NADPH---hemoprotein reductase] + O2 = a 3'-hydroxyflavonoid + [oxidized NADPH---hemoprotein reductase] + H2O

## Reactions in KEGG
Apigenin + [Reduced NADPH---hemoprotein reductase] + Oxygen <=> Luteolin + [Oxidized NADPH---hemoprotein reductase] + H2O (R06537)
Kaempferol + [Reduced NADPH---hemoprotein reductase] + Oxygen <=> Quercetin + [Oxidized NADPH---hemoprotein reductase] + H2O (R06538)
Naringenin + [Reduced NADPH---hemoprotein reductase] + Oxygen <=> Eriodictyol + [Oxidized NADPH---hemoprotein reductase] + H2O (R02442)
Dihydrokaempferol + [Reduced NADPH---hemoprotein reductase] + Oxygen <=> Taxifolin + [Oxidized NADPH---hemoprotein reductase] + H2O (R03124)
Flavonoid + [Reduced NADPH---hemoprotein reductase] + Oxygen <=> 3'-Hydroxyflavonoid + [Oxidized NADPH---hemoprotein reductase] + H2O (R03615)
Liquiritigenin + [Reduced NADPH---hemoprotein reductase] + Oxygen <=> Butin + [Oxidized NADPH---hemoprotein reductase] + H2O (R08002)
Garbanzol + [Reduced NADPH---hemoprotein reductase] + Oxygen <=> Fustin + [Oxidized NADPH---hemoprotein reductase] + H2O (R08032)

## Substrates
flavonoid; [reduced NADPH---hemoprotein reductase]; O2

## Products
3'-hydroxyflavonoid; [oxidized NADPH---hemoprotein reductase]; H2O

## Pathways
Flavonoid biosynthesis (map00941)
Flavone and flavonol biosynthesis (map00944)
Metabolic pathways (map01100)
Biosynthesis of secondary metabolites (map01110)

The enzyme described above: flavonoid 3'-monooxygenase
EC 1.14.14.82
Class: Oxidoreductases > Acting on paired donors, with incorporation or reduction of molecular oxygen > With reduced flavin or flavoprotein as one donor, and incorporation of one atom of oxygen into the other donor
Systematic name: flavonoid,[reduced NADPH---hemoprotein reductase]:oxygen oxidoreductase (3'-hydroxylating)
Also called: CYP75B1 (gene name); flavonoid 3'-hydroxylase; flavonoid 3-hydroxylase (incorrect); NADPH:flavonoid-3'-hydroxylase (incorrect); flavonoid 3-monooxygenase (incorrect)

## Comment
A cytochrome P-450 (heme-thiolate) protein found in plants. Acts on a number of flavonoids, including the flavanone naringenin and the flavone apigenin. Does not act on 4-coumarate or 4-coumaroyl-CoA.

## Orthologs
flavonoid 3'-monooxygenase (CYP75B1, K05280): Arabidopsis TT7

## History
EC 1.14.14.82 created 1983 as EC 1.14.13.21, transferred 2018 to EC 1.14.14.82

## References
Forkmann G et al. Anthocyanin biosynthesis in flowers of Matthiola incana flavanone 3- and flavonoid 3'-hydroxylases. Z Naturforsch C: Biosci 35:691-695 (1980)
Brugliera F et al. Isolation and characterization of a flavonoid 3'-hydroxylase cDNA clone corresponding to the Ht1 locus of Petunia hybrida. Plant J 19:441-51 (1999) PMID:10504566
Schoenbohm C et al. Identification of the Arabidopsis thaliana flavonoid 3'-hydroxylase gene and functional expression of the encoded P450 enzyme. Biol Chem 381:749-53 (2000) PMID:11030432
